secologanin and strictosidine biosynthesis

Source: MetaCyc pathway diagram

Processes:
1. iridotrial + O2 + NADPH => NADP+ + H2O + 7-deoxyloganetate
2. UDP-α-D-glucose + 7-deoxyloganetate => UDP + H+ + 7-deoxyloganate
   catalysed by: 7-deoxyloganetic acid glucosyltransferase
3. O2 + 7-deoxyloganate + NADPH + H+ => NADP+ + H2O + loganate
4. SAM + loganate => SAH + loganin
   catalysed by: loganic acid O-methyltransferase (inhibited by SAH, loganin); loganic acid O-methyltransferase (inhibited by iodoacetamide, potassium cyanide, N-methylmaleimide, p-chloromercuribenzoate)
5. O2 + loganin + H+ + NADPH => 2 H2O + secologanin + NADP+
   catalysed by: CYP72A1
6. H+ + trp => tryptamine + CO2
   catalysed by: tryptophan decarboxylase (needs or is activated by PLP) (inhibited by Hg2+, phenylhydrazine, hydrogen cyanide, borohydride, iodoacetate); Tdc; tryptophan decarboxylase; L-tryptophan decarboxylase (needs or is activated by PLP) (inhibited by tryptamine); PsiD; DDC (needs or is activated by PLP) (inhibited by carbidopa); tryptophan decarboxylase (needs or is activated by PLP) (inhibited by p-chloromercuribenzoate, tryptamine, D-tryptophan); AADC
7. secologanin + tryptamine => 3-α(S)-strictosidine + H2O
   catalysed by: strictosidine synthase (inhibited by tryptamine, p-chloromercuribenzoate); Str
8. loganin + H2O + NADP+ => 7-deoxyloganin + O2 + H+ + NADPH
   catalysed by: deoxyloganin 7-hydroxylase
9. SAM + 7-deoxyloganate => SAH + 7-deoxyloganin
10. H2O + geranyl diphosphate => diphosphate + geraniol
   catalysed by: terpene synthase 1; P-geraniol synthase; C-geraniol synthase; GES (needs or is activated by Mn2+); geraniol synthase
11. H+ + O2 + NADPH + geraniol => (6E)-8-hydroxygeraniol + NADP+ + H2O
   catalysed by: geraniol 10-hydroxylase
12. (6E)-8-hydroxygeraniol + 2 NADP+ => 2 H+ + (6E)-8-oxogeranial + 2 NADPH
   catalysed by: acyclic monoterpene primary alcohol oxidoreductase
13. H2O + NADP+ + iridotrial => (6E)-8-oxogeranial + H+ + NADPH + O2

Identifier: PWY-5290
